Complex: FACT complex
Species: Homo sapiens
Database: CORUM
Description: FACT (for facilitates chromatin transcription) is a chromatin-specific elongation factor required for transcription of chromatin templates in vitro.
Functions: nucleus; DNA topological change; DNA-templated transcription elongation; chromosome organization
Purification: anti bait coimmunoprecipitation
Reference: PMID 10421373

Subunits (2):
- SSRP1 (structure specific recognition protein 1): FACT complex subunit SSRP1
- SUPT16H (SPT16 homolog, facilitates chromatin remodeling subunit): FACT complex subunit SPT16
